Text mining of the figure suggests these Homo sapiens genes: IFI6, H6PD

Caption: KEGG map of genes involved in the metabolism of fructose identified in Paenibacillus pasadenensis strain R16. Colored elements highlight genes present in the genome of strain R16.
Paper: Hybrid genome assembly and annotation of Paenibacillus pasadenensis strain R16 reveals insights on endophytic life style and antifungal activity. Alessandro Passera, et al. PLoS One. 2018;13(1):e0189993. PMC5774705, F2
Pathway figure: Hybrid genome assembly and annotation of Paenibacillus pasadenensis strain R16 reveals insights on endophytic life style and antifungal activity
